Sterol o-acyltransferase
Organism: Homo sapiens
Source: UniProt family, subfamily

Members (3):
DGAT1, SOAT1, SOAT2